crumbs 3
KEGG ortholog K06090
Symbol: CRB3

## Pathways
Tight junction (map04530)
Human papillomavirus infection (map05165)

## Genes in model organisms
Homo sapiens (human): CRB3
Mus musculus (house mouse): Crb3
Rattus norvegicus (rat): Crb3
Danio rerio (zebrafish): crb3a, crb3b

## References
Makarova O et al. Mammalian Crumbs3 is a small transmembrane protein linked to protein associated with Lin-7 (Pals1). Gene 302:21-9 (2003) doi:10.1016/S0378111902010843
